SPRR2B: pathway-derived functional interactions
Reactome functional interaction network. Organism: Homo sapiens.

- SPRR2B is acted on by [catalysis] CASP14.
- SPRR2B is functionally linked, without direction, to [same complex, shared input] CDSN, CSTA, EVPL, IVL, LCE1A, LCE3D, LORICRIN, PI3, PPL, RPTN, TCHH, TGM1.